[Goodpasture-antigen-binding protein] kinase
Rhea reaction RHEA:56924

Enzyme classification: EC 2.7.11.9, [Goodpasture-antigen-binding protein] kinase
Equation: L-threonyl-[Goodpasture antigen-binding protein] + ATP = O-phospho-L-threonyl-[Goodpasture antigen-binding protein] + ADP + H(+)
Participants:
- L-threonyl-[Goodpasture antigen-binding protein]: GENERIC:14788; reactive part L-threonine residue (CHEBI:30013)
- ATP [ATP(4−)]: CHEBI:30616; formula C10H12N5O13P3, charge -4; SMILES Nc1ncnc2c1ncn2[C@@H]1O[C@H](COP(=O)([O-])OP(=O)([O-])OP(=O)([O-])[O-])[C@@H](O)[C@H]1O
- O-phospho-L-threonyl-[Goodpasture antigen-binding protein]: GENERIC:14789; reactive part O-phospho-L-threonine residue (CHEBI:61977)
- ADP [ADP(3−)]: CHEBI:456216; formula C10H12N5O10P2, charge -3; SMILES Nc1ncnc2c1ncn2[C@@H]1O[C@H](COP(=O)([O-])OP(=O)([O-])[O-])[C@@H](O)[C@H]1O
- H(+) [hydron]: CHEBI:15378; formula H, charge 1; SMILES [H+]
Reaction SMILES (left to right): *N[C@H](C(*)=O)[C@@H](C)O.NC1=NC=NC2=C1N=CN2[C@@H]1O[C@H](COP(=O)([O-])OP(=O)([O-])OP(=O)([O-])[O-])[C@@H](O)[C@H]1O>>*N[C@H](C(*)=O)[C@@H](C)OP(=O)([O-])[O-].NC1=NC=NC2=C1N=CN2[C@@H]1O[C@H](COP(=O)([O-])OP(=O)([O-])[O-])[C@@H](O)[C@H]1O.[H+]
Status: approved, chemically balanced.
Cross-references: MetaCyc 2.7.11.9-RXN

Literature: PMID:11007769, PMID:10212244
